Reaction: Peptidoglycan + undecaprenyl diphosphate = undecaprenyldiphospho-N-acetyl-(N-acetylglucosaminyl)muramoyl-L-alanyl-D-glutamyl-L-lysyl-D-alanyl-D-alanine
Not balanced or not checked.

The same reaction in each source database:
- BiGG: Undecaprenyl diphosphate + Peptidoglycan = Undecaprenyl-diphospho-N-acetylmuramoyl-(N-acetylglucosamine)-L-alanyl-D-glutamyl-L-lysyl-D-alanyl-D-alanine

Names: Peptidoglycan glycosyltransferase

Source identifiers: BiGG PGGT2
MetaNetX MNXR160554
